TSNARE1 (Homo sapiens): relations recorded in Comparative Toxicogenomics Database
This database curates links between chemicals and genes. Its gene-to-gene pairs are inferred by rule, often only because both genes are linked to the same chemical, so the cited papers may not show a direct effect.

TSNARE1 is affected by 4,4'-sulfonyldiphenol [PMID 30616060, 31601247]; Aflatoxin B2 alpha [PMID 30157460]; Arsenic [PMID 25304211]; CGP 52608 [PMID 28238834]; acrolein [PMID 32699268]; acrylamide [PMID 32763439]; aflatoxin B1 [PMID 22100608, 30157460]; alpha-pinene [PMID 32699268]; aristolochic acid A [PMID 33212167]; benzo[a]pyrene [PMID 26238291, 27901495, 30157460]; benzo[a]pyrene diol epoxide I [PMID 26238291]; benzo[e]pyrene [PMID 30157460]; bisphenol A [PMID 31601247]; bisphenol F [PMID 31601247]; diazinon [PMID 22964155]; dimethyl sulfoxide [PMID 24834073]; fulvestrant [PMID 31601247]; gold molecular entity [PMID 34973136]; methapyrilene [PMID 30157460]; ozone [PMID 32699268]; paracetamol [PMID 22230336]; valproic acid [PMID 29154799]; volatile organic compound [PMID 32699268].
TSNARE1 is in a complex with RORA.